MNXR199166: reaction in the MetaNetX namespace

Reaction: (2R,3R)-dihydrokaempferol (MNXM1125) = Maesopsin (MNXM60909)
Mass and charge balanced.

The same reaction in each source database:
- KEGG R13084: Dihydrokaempferol <=> Maesopsin
